Organism: Gluconobacter oxydans (strain 621H) (Gluconobacter suboxydans)

Member: S-adenosylmethionine:tRNA ribosyltransferase-isomerase, gene queA (GOX1440), UniProt Q5FR06, EC 2.4.99.17
  7-aminomethyl-7-carbaguanosine(34) in tRNA + S-adenosyl-L-methionine = epoxyqueuosine(34) in tRNA + adenine + L-methionine + 2 H(+) [RHEA:32155]
  Location: Cytoplasm
  Function: Transfers and isomerizes the ribose moiety from AdoMet to the 7-aminomethyl group of 7-deazaguanine (preQ1-tRNA) to give epoxyqueuosine (oQ-tRNA).
  Evidence for the pathway: by sequence model
Member: NADPH-dependent 7-cyano-7-deazaguanine reductase, gene queF (GOX0637), UniProt Q5FT82, EC 1.7.1.13
  7-aminomethyl-7-carbaguanine + 2 NADP(+) = 7-cyano-7-carbaguanine + 2 NADPH + 3 H(+) [RHEA:13409]
  Location: Cytoplasm
  Function: Catalyzes the NADPH-dependent reduction of 7-cyano-7-deazaguanine (preQ0) to 7-aminomethyl-7-deazaguanine (preQ1).
  Evidence for the pathway: by sequence model

Pathway: tRNA-queuosine biosynthesis (trna modification) in Gluconobacter oxydans (strain 621H) (Gluconobacter suboxydans).
